nitric-oxide synthase (NADPH)
EC 1.14.13.39
Class: Oxidoreductases > Acting on paired donors, with incorporation or reduction of molecular oxygen > With NADH or NADPH as one donor, and incorporation of one atom of oxygen into the other donor
Systematic name: L-arginine,NADPH:oxygen oxidoreductase (nitric-oxide-forming)
Also called: NOS (gene name); nitric oxide synthetase (ambiguous); endothelium-derived relaxation factor-forming enzyme; endothelium-derived relaxing factor synthase; NO synthase (ambiguous); NADPH-diaphorase (ambiguous)

Reaction:
2 L-arginine + 3 NADPH + 3 H+ + 4 O2 = 2 L-citrulline + 2 nitric oxide + 3 NADP+ + 4 H2O (overall reaction)
(1a) 2 L-arginine + 2 NADPH + 2 H+ + 2 O2 = 2 Nomega-hydroxy-L-arginine + 2 NADP+ + 2 H2O
(1b) 2 Nomega-hydroxy-L-arginine + NADPH + H+ + 2 O2 = 2 L-citrulline + 2 nitric oxide + NADP+ + 2 H2O

Reactions in KEGG:
2 L-Arginine + 4 Oxygen + 3 NADPH + 3 H+ <=> 2 Nitric oxide + 2 L-Citrulline + 3 NADP+ + 4 H2O (R00557)
L-Arginine + Oxygen + NADPH + H+ <=> N(omega)-Hydroxyarginine + NADP+ + H2O (R00558)
NADPH + 2 N(omega)-Hydroxyarginine + 2 Oxygen + H+ <=> NADP+ + 2 Nitric oxide + 2 L-Citrulline + 2 H2O (R00111)

Substrates:
L-arginine; NADPH; H+; O2; Nomega-hydroxy-L-arginine

Products:
L-citrulline; nitric oxide; NADP+; H2O; Nomega-hydroxy-L-arginine

Pathways:
Arginine biosynthesis (map00220)
Arginine and proline metabolism (map00330)
Metabolic pathways (map01100)
Biosynthesis of secondary metabolites (map01110)

Comment:
The enzyme consists of linked oxygenase and reductase domains. The eukaryotic enzyme binds FAD, FMN, heme (iron protoporphyrin IX) and tetrahydrobiopterin, and its two domains are linked via a regulatory calmodulin-binding domain. Upon calcium-induced calmodulin binding, the reductase and oxygenase domains form a complex, allowing electrons to flow from NADPH via FAD and FMN to the active center. The reductase domain of the enzyme from the bacterium Sorangium cellulosum utilizes a [2Fe-2S] cluster to transfer the electrons from NADPH to the active center. cf. EC 1.14.14.47, nitric-oxide synthase (flavodoxin).

Orthologs:
nitric-oxide synthase, endothelial (NOS3, K13242): human NOS3
nitric-oxide synthase, inducible (NOS2, K13241): human NOS2
nitric-oxide synthase, brain (NOS1, K13240): human NOS1

History:
EC 1.14.13.39 created 1992, modified 2012, modified 2017

References:
Bredt DS and Snyder SH. Isolation of nitric oxide synthetase, a calmodulin-requiring enzyme. Proc Natl Acad Sci U S A 87:682-5 (1990) PMID:1689048
Stuehr DJ et al. N omega-hydroxy-L-arginine is an intermediate in the biosynthesis of nitric oxide from L-arginine. J Biol Chem 266:6259-63 (1991) PMID:1706713
Stuehr D et al. Oxygen reduction by nitric-oxide synthases. J Biol Chem 276:14533-6 (2001) PMID:11279231
Agapie T et al. NO formation by a catalytically self-sufficient bacterial nitric oxide synthase from Sorangium cellulosum. Proc Natl Acad Sci U S A 106:16221-6 (2009) PMID:19805284
Foresi N et al. Characterization of a nitric oxide synthase from the plant kingdom: NO generation from the green alga Ostreococcus tauri is light irradiance and growth phase dependent. Plant Cell 22:3816-30 (2010) PMID:21119059
